fryl (ZFIN:ZDB-GENE-040914-58)
GO-CAM causal activity model. Organism: Danio rerio.

Annotated activities:
- fryl acts causally upstream of or within heart development [mutant phenotype: PMID 25533962]